RHEA:13409: preQ1 synthase (part 1 of 2)

Enzyme classification: EC 1.7.1.13, preQ1 synthase
Equation: 7-aminomethyl-7-carbaguanine + 2 NADP(+) = 7-cyano-7-carbaguanine + 2 NADPH + 3 H(+)
Left side:
- 7-aminomethyl-7-carbaguanine [7-ammoniomethyl-7-deazaguanine]: CHEBI:58703; formula C7H10N5O, charge 1; SMILES Nc1nc2[nH]cc(C[NH3+])c2c(=O)[nH]1
- 2 x NADP(+) [NADP(3−)]: CHEBI:58349; formula C21H25N7O17P3, charge -3; SMILES NC(=O)c1ccc[n+]([C@@H]2O[C@H](COP(=O)([O-])OP(=O)([O-])OC[C@H]3O[C@@H](n4cnc5c(N)ncnc54)[C@H](OP(=O)([O-])[O-])[C@@H]3O)[C@@H](O)[C@H]2O)c1
Right side:
- 7-cyano-7-carbaguanine [7-cyano-7-deazaguanine]: CHEBI:45075; formula C7H5N5O, charge 0; SMILES N#Cc1c[nH]c2nc(N)[nH]c(=O)c12
- 2 x NADPH [NADPH(4−)]: CHEBI:57783; formula C21H26N7O17P3, charge -4; SMILES NC(=O)C1=CN([C@@H]2O[C@H](COP(=O)([O-])OP(=O)([O-])OC[C@H]3O[C@@H](n4cnc5c(N)ncnc54)[C@H](OP(=O)([O-])[O-])[C@@H]3O)[C@@H](O)[C@H]2O)C=CC1
- 3 x H(+) [hydron]: CHEBI:15378; formula H, charge 1; SMILES [H+]
Reaction SMILES (left to right): NC1=NC2=C(C(=O)N1)C(C[NH3+])=CN2.NC(=O)C1=CC=C[N+]([C@@H]2O[C@H](COP(=O)([O-])OP(=O)([O-])OC[C@H]3O[C@@H](N4C=NC5=C4N=CN=C5N)[C@H](OP(=O)([O-])[O-])[C@@H]3O)[C@@H](O)[C@H]2O)=C1.NC(=O)C1=CC=C[N+]([C@@H]2O[C@H](COP(=O)([O-])OP(=O)([O-])OC[C@H]3O[C@@H](N4C=NC5=C4N=CN=C5N)[C@H](OP(=O)([O-])[O-])[C@@H]3O)[C@@H](O)[C@H]2O)=C1>>N#CC1=CNC2=C1C(=O)NC(N)=N2.NC(=O)C1=CN([C@@H]2O[C@H](COP(=O)([O-])OP(=O)([O-])OC[C@H]3O[C@@H](N4C=NC5=C4N=CN=C5N)[C@H](OP(=O)([O-])[O-])[C@@H]3O)[C@@H](O)[C@H]2O)C=CC1.NC(=O)C1=CN([C@@H]2O[C@H](COP(=O)([O-])OP(=O)([O-])OC[C@H]3O[C@@H](N4C=NC5=C4N=CN=C5N)[C@H](OP(=O)([O-])[O-])[C@@H]3O)[C@@H](O)[C@H]2O)C=CC1.[H+].[H+].[H+]
Status: approved, chemically balanced.
Gene Ontology function: GO:0033739 preQ1 synthase activity
Cross-references: EcoCyc RXN0-4022; MetaCyc RXN0-4022; KEGG R07605

Enzymes curated in Swiss-Prot (417 proteins, 417 organisms):
- Bacillus subtilis (strain 168): queF, NADPH-dependent 7-cyano-7-deazaguanine reductase (O31678; experimental; PMID:17929836)
- Escherichia coli (strain K12): queF, NADPH-dependent 7-cyano-7-deazaguanine reductase (Q46920; experimental; PMID:23410922, PMID:23595998)
- Geobacillus kaustophilus (strain HTA426): queF, NADPH-dependent 7-cyano-7-deazaguanine reductase (Q5L1B7; experimental)
- Acaryochloris marina (strain MBIC 11017): queF, NADPH-dependent 7-cyano-7-deazaguanine reductase (B0CDX9; by sequence model)
- Acidiphilium cryptum (strain JF-5): queF, NADPH-dependent 7-cyano-7-deazaguanine reductase (A5FY70; by sequence model)
- Acidithiobacillus ferrooxidans (strain ATCC 23270 / DSM 14882 / CIP 104768 / NCIMB 8455) (Ferrobacillus ferrooxidans (strain ATCC 23270)): queF, NADPH-dependent 7-cyano-7-deazaguanine reductase (B7J648; by sequence model)
- Acidithiobacillus ferrooxidans (strain ATCC 53993 / BNL-5-31) (Leptospirillum ferrooxidans (ATCC 53993)): queF, NADPH-dependent 7-cyano-7-deazaguanine reductase (B5EP57; by sequence model)
- Acidovorax ebreus (strain TPSY) (Diaphorobacter sp. (strain TPSY)): queF, NADPH-dependent 7-cyano-7-deazaguanine reductase (B9MDS3; by sequence model)
- Acidovorax sp. (strain JS42): queF, NADPH-dependent 7-cyano-7-deazaguanine reductase (A1WAZ1; by sequence model)
- Acinetobacter baumannii (strain AB0057): queF, NADPH-dependent 7-cyano-7-deazaguanine reductase (B7I3J1; by sequence model)
- Acinetobacter baumannii (strain AB307-0294): queF, NADPH-dependent 7-cyano-7-deazaguanine reductase (B7GZQ9; by sequence model)
- Acinetobacter baumannii (strain ACICU): queF, NADPH-dependent 7-cyano-7-deazaguanine reductase (B2HUZ6; by sequence model)
- Acinetobacter baumannii (strain ATCC 17978 / DSM 105126 / CIP 53.77 / LMG 1025 / NCDC KC755 / 5377): queF, NADPH-dependent 7-cyano-7-deazaguanine reductase (A3M741; by sequence model)
- Acinetobacter baumannii (strain AYE): queF, NADPH-dependent 7-cyano-7-deazaguanine reductase (B0VBC6; by sequence model)
- Acinetobacter baumannii (strain SDF): queF, NADPH-dependent 7-cyano-7-deazaguanine reductase (B0VUX1; by sequence model)
- Acinetobacter baylyi (strain ATCC 33305 / BD413 / ADP1): queF, NADPH-dependent 7-cyano-7-deazaguanine reductase (Q6FA61; by sequence model)
- Actinobacillus pleuropneumoniae serotype 3 (strain JL03): queF, NADPH-dependent 7-cyano-7-deazaguanine reductase (B0BPC7; by sequence model)
- Actinobacillus pleuropneumoniae serotype 5b (strain L20): queF, NADPH-dependent 7-cyano-7-deazaguanine reductase (A3N0K4; by sequence model)
- Actinobacillus pleuropneumoniae serotype 7 (strain AP76): queF, NADPH-dependent 7-cyano-7-deazaguanine reductase (B3H1I1; by sequence model)
- Actinobacillus succinogenes (strain ATCC 55618 / DSM 22257 / CCUG 43843 / 130Z): queF, NADPH-dependent 7-cyano-7-deazaguanine reductase (A6VNL8; by sequence model)
- Aeromonas salmonicida (strain A449): queF, NADPH-dependent 7-cyano-7-deazaguanine reductase (A4SQJ9; by sequence model)
- Agrobacterium fabrum (strain C58 / ATCC 33970) (Agrobacterium tumefaciens (strain C58)): queF, NADPH-dependent 7-cyano-7-deazaguanine reductase (Q8UD54; by sequence model)
- Albidiferax ferrireducens (strain ATCC BAA-621 / DSM 15236 / T118) (Rhodoferax ferrireducens): queF, NADPH-dependent 7-cyano-7-deazaguanine reductase (Q21VW6; by sequence model)
- Alcanivorax borkumensis (strain ATCC 700651 / DSM 11573 / NCIMB 13689 / SK2): queF, NADPH-dependent 7-cyano-7-deazaguanine reductase (Q0VR70; by sequence model)
- Aliivibrio fischeri (strain ATCC 700601 / ES114) (Vibrio fischeri): queF, NADPH-dependent 7-cyano-7-deazaguanine reductase (Q5E7A3; by sequence model)
- Aliivibrio fischeri (strain MJ11) (Vibrio fischeri): queF, NADPH-dependent 7-cyano-7-deazaguanine reductase (B5FAU1; by sequence model)
- Aliivibrio salmonicida (strain LFI1238) (Vibrio salmonicida (strain LFI1238)): queF, NADPH-dependent 7-cyano-7-deazaguanine reductase (B6EGG7; by sequence model)
- Alkalilimnicola ehrlichii (strain ATCC BAA-1101 / DSM 17681 / MLHE-1): queF, NADPH-dependent 7-cyano-7-deazaguanine reductase (Q0AAV5; by sequence model)
- Alkaliphilus metalliredigens (strain QYMF): queF, NADPH-dependent 7-cyano-7-deazaguanine reductase (A6TWD9; by sequence model)
- Anaeromyxobacter dehalogenans (strain 2CP-C): queF, NADPH-dependent 7-cyano-7-deazaguanine reductase (Q2IH01; by sequence model)
- Anaeromyxobacter dehalogenans (strain ATCC BAA-258 / DSM 21875 / 2CP-1): queF, NADPH-dependent 7-cyano-7-deazaguanine reductase (B8JAR2; by sequence model)
- Anaeromyxobacter sp. (strain Fw109-5): queF, NADPH-dependent 7-cyano-7-deazaguanine reductase (A7H750; by sequence model)
- Anaeromyxobacter sp. (strain K): queF, NADPH-dependent 7-cyano-7-deazaguanine reductase (B4UI08; by sequence model)
- Aquifex aeolicus (strain VF5): queF, NADPH-dependent 7-cyano-7-deazaguanine reductase (O67073; by sequence model)
- Aromatoleum aromaticum (strain DSM 19018 / LMG 30748 / EbN1) (Azoarcus sp. (strain EbN1)): queF, NADPH-dependent 7-cyano-7-deazaguanine reductase (Q5P6G9; by sequence model)
- Azoarcus olearius: queF, NADPH-dependent 7-cyano-7-deazaguanine reductase (A1KBB9; by sequence model)
- Azotobacter vinelandii (strain DJ / ATCC BAA-1303): queF, NADPH-dependent 7-cyano-7-deazaguanine reductase (C1DRN1; by sequence model)
- Bacillus anthracis: queF, NADPH-dependent 7-cyano-7-deazaguanine reductase (Q81TC4; by sequence model)
- Bacillus anthracis (strain A0248): queF, NADPH-dependent 7-cyano-7-deazaguanine reductase (C3P4F9; by sequence model)
- Bacillus anthracis (strain CDC 684 / NRRL 3495): queF, NADPH-dependent 7-cyano-7-deazaguanine reductase (C3LAK7; by sequence model)
- Bacillus cereus (strain 03BB102): queF, NADPH-dependent 7-cyano-7-deazaguanine reductase (C1EM52; by sequence model)
- Bacillus cereus (strain AH187): queF, NADPH-dependent 7-cyano-7-deazaguanine reductase (B7HK66; by sequence model)
- Bacillus cereus (strain AH820): queF, NADPH-dependent 7-cyano-7-deazaguanine reductase (B7JFS7; by sequence model)
- Bacillus cereus (strain ATCC 10987 / NRS 248): queF, NADPH-dependent 7-cyano-7-deazaguanine reductase (Q73BF7; by sequence model)
- Bacillus cereus (strain ATCC 14579 / DSM 31 / CCUG 7414 / JCM 2152 / NBRC 15305 / NCIMB 9373 / NCTC 2599 / NRRL B-3711): queF, NADPH-dependent 7-cyano-7-deazaguanine reductase (Q81G66; by sequence model)
- Bacillus cereus (strain B4264): queF, NADPH-dependent 7-cyano-7-deazaguanine reductase (B7HH99; by sequence model)
- Bacillus cereus (strain G9842): queF, NADPH-dependent 7-cyano-7-deazaguanine reductase (B7IN38; by sequence model)
- Bacillus cereus (strain Q1): queF, NADPH-dependent 7-cyano-7-deazaguanine reductase (B9IUT3; by sequence model)
- Bacillus cereus (strain ZK / E33L): queF, NADPH-dependent 7-cyano-7-deazaguanine reductase (Q63E28; by sequence model)
- Bacillus cytotoxicus (strain DSM 22905 / CIP 110041 / 391-98 / NVH 391-98): queF, NADPH-dependent 7-cyano-7-deazaguanine reductase (A7GMN5; by sequence model)
- Bacillus licheniformis (strain ATCC 14580 / DSM 13 / JCM 2505 / CCUG 7422 / NBRC 12200 / NCIMB 9375 / NCTC 10341 / NRRL NRS-1264 / Gibson 46): queF, NADPH-dependent 7-cyano-7-deazaguanine reductase (Q65KI3; by sequence model)
- Bacillus mycoides (strain KBAB4) (Bacillus weihenstephanensis): queF, NADPH-dependent 7-cyano-7-deazaguanine reductase (A9VKS1; by sequence model)
- Bacillus pumilus (strain SAFR-032): queF, NADPH-dependent 7-cyano-7-deazaguanine reductase (A8FCI2; by sequence model)
- Bacillus thuringiensis subsp. konkukian (strain 97-27): queF, NADPH-dependent 7-cyano-7-deazaguanine reductase (Q6HLK3; by sequence model)
- Bacillus velezensis (strain DSM 23117 / BGSC 10A6 / LMG 26770 / FZB42) (Bacillus amyloliquefaciens subsp. plantarum): queF, NADPH-dependent 7-cyano-7-deazaguanine reductase (A7Z3Y9; by sequence model)
- Bacteroides fragilis (strain ATCC 25285 / DSM 2151 / CCUG 4856 / JCM 11019 / LMG 10263 / NCTC 9343 / Onslow / VPI 2553 / EN-2): queF, NADPH-dependent 7-cyano-7-deazaguanine reductase (Q5LFI5; by sequence model)
- Bacteroides fragilis (strain YCH46): queF, NADPH-dependent 7-cyano-7-deazaguanine reductase (Q64WA9; by sequence model)
- Bacteroides thetaiotaomicron (strain ATCC 29148 / DSM 2079 / JCM 5827 / CCUG 10774 / NCTC 10582 / VPI-5482 / E50): queF, NADPH-dependent 7-cyano-7-deazaguanine reductase (Q8A7G0; by sequence model)
- Baumannia cicadellinicola subsp. Homalodisca coagulata: queF, NADPH-dependent 7-cyano-7-deazaguanine reductase (Q1LSV9; by sequence model)
- Bdellovibrio bacteriovorus (strain ATCC 15356 / DSM 50701 / NCIMB 9529 / HD100): queF, NADPH-dependent 7-cyano-7-deazaguanine reductase (Q6MRJ2; by sequence model)
- Bordetella avium (strain 197N): queF, NADPH-dependent 7-cyano-7-deazaguanine reductase (Q2KXN2; by sequence model)
- Bordetella bronchiseptica (strain ATCC BAA-588 / NCTC 13252 / RB50) (Alcaligenes bronchisepticus): queF, NADPH-dependent 7-cyano-7-deazaguanine reductase (Q7WH69; by sequence model)
- Bordetella parapertussis (strain 12822 / ATCC BAA-587 / NCTC 13253): queF, NADPH-dependent 7-cyano-7-deazaguanine reductase (Q7W9J1; by sequence model)
- Bordetella pertussis (strain Tohama I / ATCC BAA-589 / NCTC 13251): queF, NADPH-dependent 7-cyano-7-deazaguanine reductase (Q7VWV5; by sequence model)
- Bradyrhizobium diazoefficiens (strain JCM 10833 / BCRC 13528 / IAM 13628 / NBRC 14792 / USDA 110): queF, NADPH-dependent 7-cyano-7-deazaguanine reductase (Q89KV4; by sequence model)
- Bradyrhizobium sp. (strain BTAi1 / ATCC BAA-1182): queF, NADPH-dependent 7-cyano-7-deazaguanine reductase (A5EK14; by sequence model)
- Bradyrhizobium sp. (strain ORS 278): queF, NADPH-dependent 7-cyano-7-deazaguanine reductase (A4YVC1; by sequence model)
- Brucella abortus (strain 2308): queF, NADPH-dependent 7-cyano-7-deazaguanine reductase (Q2YRW5; by sequence model)
- Brucella abortus (strain S19): queF, NADPH-dependent 7-cyano-7-deazaguanine reductase (B2S630; by sequence model)
- Brucella abortus biovar 1 (strain 9-941): queF, NADPH-dependent 7-cyano-7-deazaguanine reductase (Q57CV7; by sequence model)
- Brucella anthropi (strain ATCC 49188 / DSM 6882 / CCUG 24695 / JCM 21032 / LMG 3331 / NBRC 15819 / NCTC 12168 / Alc 37) (Ochrobactrum anthropi): queF, NADPH-dependent 7-cyano-7-deazaguanine reductase (A6X0G9; by sequence model)
- Brucella canis (strain ATCC 23365 / NCTC 10854 / RM-666): queF, NADPH-dependent 7-cyano-7-deazaguanine reductase (A9M5J8; by sequence model)
- Brucella melitensis biotype 1 (strain ATCC 23456 / CCUG 17765 / NCTC 10094 / 16M): queF, NADPH-dependent 7-cyano-7-deazaguanine reductase (Q8YHJ4; by sequence model)
- Brucella melitensis biotype 2 (strain ATCC 23457): queF, NADPH-dependent 7-cyano-7-deazaguanine reductase (C0RJF0; by sequence model)
- Brucella ovis (strain ATCC 25840 / 63/290 / NCTC 10512): queF, NADPH-dependent 7-cyano-7-deazaguanine reductase (A5VQV8; by sequence model)
- Brucella suis (strain ATCC 23445 / NCTC 10510): queF, NADPH-dependent 7-cyano-7-deazaguanine reductase (B0CGY1; by sequence model)
- Brucella suis biovar 1 (strain 1330): queF, NADPH-dependent 7-cyano-7-deazaguanine reductase (Q8G0B6; by sequence model)
- Buchnera aphidicola subsp. Schizaphis graminum (strain Sg): queF, NADPH-dependent 7-cyano-7-deazaguanine reductase (Q8K9N6; by sequence model)
- Burkholderia ambifaria (strain ATCC BAA-244 / DSM 16087 / CCUG 44356 / LMG 19182 / AMMD) (Burkholderia cepacia (strain AMMD)): queF, NADPH-dependent 7-cyano-7-deazaguanine reductase (Q0BBX9; by sequence model)
- Burkholderia ambifaria (strain MC40-6): queF, NADPH-dependent 7-cyano-7-deazaguanine reductase (B1YWG4; by sequence model)
- Burkholderia cenocepacia (strain ATCC BAA-245 / DSM 16553 / LMG 16656 / NCTC 13227 / J2315 / CF5610) (Burkholderia cepacia (strain J2315)): queF, NADPH-dependent 7-cyano-7-deazaguanine reductase (B4EBB9; by sequence model)
- Burkholderia cenocepacia (strain HI2424): queF, NADPH-dependent 7-cyano-7-deazaguanine reductase (A0KAG0; by sequence model)
- Burkholderia lata (strain ATCC 17760 / DSM 23089 / LMG 22485 / NCIMB 9086 / R18194 / 383): queF, NADPH-dependent 7-cyano-7-deazaguanine reductase (Q39D07; by sequence model)
- Burkholderia mallei (strain ATCC 23344): queF, NADPH-dependent 7-cyano-7-deazaguanine reductase (Q62MP8; by sequence model)
- Burkholderia mallei (strain NCTC 10229): queF, NADPH-dependent 7-cyano-7-deazaguanine reductase (A2S8K4; by sequence model)
- Burkholderia mallei (strain NCTC 10247): queF, NADPH-dependent 7-cyano-7-deazaguanine reductase (A3MNT1; by sequence model)
- Burkholderia mallei (strain SAVP1): queF, NADPH-dependent 7-cyano-7-deazaguanine reductase (A1V760; by sequence model)
- Burkholderia multivorans (strain ATCC 17616 / 249): queF, NADPH-dependent 7-cyano-7-deazaguanine reductase (A9AFB4; by sequence model)
- Burkholderia orbicola (strain AU 1054): queF, NADPH-dependent 7-cyano-7-deazaguanine reductase (Q1BTM9; by sequence model)
- Burkholderia orbicola (strain MC0-3): queF, NADPH-dependent 7-cyano-7-deazaguanine reductase (B1JYK1; by sequence model)
- Burkholderia pseudomallei (strain 1106a): queF, NADPH-dependent 7-cyano-7-deazaguanine reductase (A3NRI7; by sequence model)
- Burkholderia pseudomallei (strain 1710b): queF, NADPH-dependent 7-cyano-7-deazaguanine reductase (Q3JW01; by sequence model)
- Burkholderia pseudomallei (strain 668): queF, NADPH-dependent 7-cyano-7-deazaguanine reductase (A3N5U2; by sequence model)
- Burkholderia pseudomallei (strain K96243): queF, NADPH-dependent 7-cyano-7-deazaguanine reductase (Q63XA4; by sequence model)
- Burkholderia thailandensis (strain ATCC 700388 / DSM 13276 / CCUG 48851 / CIP 106301 / E264): queF, NADPH-dependent 7-cyano-7-deazaguanine reductase (Q2T144; by sequence model)
- Burkholderia vietnamiensis (strain G4 / LMG 22486) (Burkholderia cepacia (strain R1808)): queF, NADPH-dependent 7-cyano-7-deazaguanine reductase (A4JHT1; by sequence model)
- Caldanaerobacter subterraneus subsp. tengcongensis (strain DSM 15242 / JCM 11007 / NBRC 100824 / MB4) (Thermoanaerobacter tengcongensis): queF, NADPH-dependent 7-cyano-7-deazaguanine reductase (Q8R9P3; by sequence model)
- Caldicellulosiruptor bescii (strain ATCC BAA-1888 / DSM 6725 / KCTC 15123 / Z-1320) (Anaerocellum thermophilum): queF, NADPH-dependent 7-cyano-7-deazaguanine reductase (B9MPS5; by sequence model)
- Campylobacter jejuni (strain RM1221): queF, NADPH-dependent 7-cyano-7-deazaguanine reductase (Q5HS73; by sequence model)
- Campylobacter jejuni subsp. doylei (strain ATCC BAA-1458 / RM4099 / 269.97): queF, NADPH-dependent 7-cyano-7-deazaguanine reductase (A7H668; by sequence model)
- Campylobacter jejuni subsp. jejuni serotype O:2 (strain ATCC 700819 / NCTC 11168): queF, NADPH-dependent 7-cyano-7-deazaguanine reductase (Q9PLV4; by sequence model)
- Campylobacter jejuni subsp. jejuni serotype O:23/36 (strain 81-176): queF, NADPH-dependent 7-cyano-7-deazaguanine reductase (A1W1X5; by sequence model)
- Campylobacter jejuni subsp. jejuni serotype O:6 (strain 81116 / NCTC 11828): queF, NADPH-dependent 7-cyano-7-deazaguanine reductase (A8FP38; by sequence model)
- Campylobacter lari (strain RM2100 / D67 / ATCC BAA-1060): queF, NADPH-dependent 7-cyano-7-deazaguanine reductase (B9KE89; by sequence model)
- Caulobacter sp. (strain K31): queF, NADPH-dependent 7-cyano-7-deazaguanine reductase (B0T8W6; by sequence model)
- Caulobacter vibrioides (strain ATCC 19089 / CIP 103742 / CB 15) (Caulobacter crescentus): queF, NADPH-dependent 7-cyano-7-deazaguanine reductase (Q9A515; by sequence model)
- Caulobacter vibrioides (strain NA1000 / CB15N) (Caulobacter crescentus): queF, NADPH-dependent 7-cyano-7-deazaguanine reductase (B8H0X4; by sequence model)
- Chelativorans sp. (strain BNC1): queF, NADPH-dependent 7-cyano-7-deazaguanine reductase (Q11L79; by sequence model)
- Chlorobaculum parvum (strain DSM 263 / NCIMB 8327) (Chlorobium vibrioforme subsp. thiosulfatophilum): queF, NADPH-dependent 7-cyano-7-deazaguanine reductase (B3QM19; by sequence model)
- Chlorobaculum tepidum (strain ATCC 49652 / DSM 12025 / NBRC 103806 / TLS) (Chlorobium tepidum): queF, NADPH-dependent 7-cyano-7-deazaguanine reductase (Q9F719; by sequence model)
- Chlorobium chlorochromatii (strain CaD3): queF, NADPH-dependent 7-cyano-7-deazaguanine reductase (Q3APR5; by sequence model)
- Chlorobium luteolum (strain DSM 273 / BCRC 81028 / 2530) (Pelodictyon luteolum): queF, NADPH-dependent 7-cyano-7-deazaguanine reductase (Q3B2F0; by sequence model)
- Chlorobium phaeobacteroides (strain BS1): queF, NADPH-dependent 7-cyano-7-deazaguanine reductase (B3EMR0; by sequence model)
- Chlorobium phaeobacteroides (strain DSM 266 / SMG 266 / 2430): queF, NADPH-dependent 7-cyano-7-deazaguanine reductase (A1BDZ0; by sequence model)
- Chlorobium phaeovibrioides (strain DSM 265 / 1930) (Prosthecochloris vibrioformis (strain DSM 265)): queF, NADPH-dependent 7-cyano-7-deazaguanine reductase (A4SG19; by sequence model)
- Chloroherpeton thalassium (strain ATCC 35110 / GB-78): queF, NADPH-dependent 7-cyano-7-deazaguanine reductase (B3QYB6; by sequence model)
- Chromobacterium violaceum (strain ATCC 12472 / DSM 30191 / JCM 1249 / CCUG 213 / NBRC 12614 / NCIMB 9131 / NCTC 9757 / MK): queF, NADPH-dependent 7-cyano-7-deazaguanine reductase (Q7NRN0; by sequence model)
- Chromohalobacter israelensis (strain ATCC BAA-138 / DSM 3043 / CIP 106854 / NCIMB 13768 / 1H11) (Chromohalobacter salexigens): queF, NADPH-dependent 7-cyano-7-deazaguanine reductase (Q1QXV0; by sequence model)
- Citrobacter koseri (strain ATCC BAA-895 / CDC 4225-83 / SGSC4696): queF, NADPH-dependent 7-cyano-7-deazaguanine reductase (A8AP02; by sequence model)
- Colwellia psychrerythraea (strain 34H / ATCC BAA-681) (Vibrio psychroerythus): queF, NADPH-dependent 7-cyano-7-deazaguanine reductase (Q47YB3; by sequence model)
- Coxiella burnetii (strain CbuG_Q212) (Coxiella burnetii (strain Q212)): queF, NADPH-dependent 7-cyano-7-deazaguanine reductase (B6J2N7; by sequence model)
- Coxiella burnetii (strain CbuK_Q154) (Coxiella burnetii (strain Q154)): queF, NADPH-dependent 7-cyano-7-deazaguanine reductase (B6J5I5; by sequence model)
- Coxiella burnetii (strain Dugway 5J108-111): queF, NADPH-dependent 7-cyano-7-deazaguanine reductase (A9KEP6; by sequence model)
- Coxiella burnetii (strain RSA 331 / Henzerling II): queF, NADPH-dependent 7-cyano-7-deazaguanine reductase (A9NAF9; by sequence model)
- Coxiella burnetii (strain RSA 493 / Nine Mile phase I): queF, NADPH-dependent 7-cyano-7-deazaguanine reductase (Q83F02; by sequence model)
- Cronobacter sakazakii (strain ATCC BAA-894) (Enterobacter sakazakii): queF, NADPH-dependent 7-cyano-7-deazaguanine reductase (A7MR08; by sequence model)
- Cupriavidus metallidurans (strain ATCC 43123 / DSM 2839 / NBRC 102507 / CH34) (Ralstonia metallidurans): queF, NADPH-dependent 7-cyano-7-deazaguanine reductase (Q1LRI7; by sequence model)
- Cupriavidus necator (strain ATCC 17699 / DSM 428 / KCTC 22496 / NCIMB 10442 / H16 / Stanier 337) (Ralstonia eutropha): queF, NADPH-dependent 7-cyano-7-deazaguanine reductase (Q0KEJ5; by sequence model)
- Cupriavidus pinatubonensis (strain JMP 134 / LMG 1197) (Cupriavidus necator (strain JMP 134)): queF, NADPH-dependent 7-cyano-7-deazaguanine reductase (Q475Y9; by sequence model)
- Cupriavidus taiwanensis (strain DSM 17343 / BCRC 17206 / CCUG 44338 / CIP 107171 / LMG 19424 / R1) (Ralstonia taiwanensis (strain LMG 19424)): queF, NADPH-dependent 7-cyano-7-deazaguanine reductase (B2AGY8; by sequence model)
- Dechloromonas aromatica (strain RCB): queF, NADPH-dependent 7-cyano-7-deazaguanine reductase (Q47DJ9; by sequence model)
- Delftia acidovorans (strain DSM 14801 / SPH-1): queF, NADPH-dependent 7-cyano-7-deazaguanine reductase (A9BNL9; by sequence model)
- Desulfotalea psychrophila (strain LSv54 / DSM 12343): queF, NADPH-dependent 7-cyano-7-deazaguanine reductase (Q6ARX8; by sequence model)
- Desulfovibrio desulfuricans (strain ATCC 27774 / DSM 6949 / MB): queF, NADPH-dependent 7-cyano-7-deazaguanine reductase (B8IYG6; by sequence model)
- Ectopseudomonas mendocina (strain ymp) (Pseudomonas mendocina): queF, NADPH-dependent 7-cyano-7-deazaguanine reductase (A4XTL9; by sequence model)
- Elusimicrobium minutum (strain Pei191): queF, NADPH-dependent 7-cyano-7-deazaguanine reductase (B2KDU6; by sequence model)
- Erwinia tasmaniensis (strain DSM 17950 / CFBP 7177 / CIP 109463 / NCPPB 4357 / Et1/99): queF, NADPH-dependent 7-cyano-7-deazaguanine reductase (B2VFX1; by sequence model)
- Escherichia coli (strain 55989 / EAEC): queF, NADPH-dependent 7-cyano-7-deazaguanine reductase (B7LEX4; by sequence model)
- Escherichia coli (strain ATCC 8739 / DSM 1576 / NBRC 3972 / NCIMB 8545 / WDCM 00012 / Crooks): queF, NADPH-dependent 7-cyano-7-deazaguanine reductase (B1IU47; by sequence model)
- Escherichia coli (strain K12 / DH10B): queF, NADPH-dependent 7-cyano-7-deazaguanine reductase (B1XDK3; by sequence model)
- Escherichia coli (strain K12 / MC4100 / BW2952): queF, NADPH-dependent 7-cyano-7-deazaguanine reductase (C4ZZU9; by sequence model)
- Escherichia coli (strain SE11): queF, NADPH-dependent 7-cyano-7-deazaguanine reductase (B6I6J2; by sequence model)
- Escherichia coli (strain SMS-3-5 / SECEC): queF, NADPH-dependent 7-cyano-7-deazaguanine reductase (B1LQY7; by sequence model)
- Escherichia coli (strain UTI89 / UPEC): queF, NADPH-dependent 7-cyano-7-deazaguanine reductase (Q1R7P8; by sequence model)
- Escherichia coli O127:H6 (strain E2348/69 / EPEC): queF, NADPH-dependent 7-cyano-7-deazaguanine reductase (B7UHL0; by sequence model)
- Escherichia coli O139:H28 (strain E24377A / ETEC): queF, NADPH-dependent 7-cyano-7-deazaguanine reductase (A7ZQN7; by sequence model)
- Escherichia coli O157:H7: queF, NADPH-dependent 7-cyano-7-deazaguanine reductase (Q8X6S9; by sequence model)
- Escherichia coli O157:H7 (strain EC4115 / EHEC): queF, NADPH-dependent 7-cyano-7-deazaguanine reductase (B5Z3F9; by sequence model)
- Escherichia coli O17:K52:H18 (strain UMN026 / ExPEC): queF, NADPH-dependent 7-cyano-7-deazaguanine reductase (B7N728; by sequence model)
- Escherichia coli O1:K1 / APEC: queF, NADPH-dependent 7-cyano-7-deazaguanine reductase (A1AEY1; by sequence model)
- Escherichia coli O45:K1 (strain S88 / ExPEC): queF, NADPH-dependent 7-cyano-7-deazaguanine reductase (B7MLB5; by sequence model)
- Escherichia coli O6:H1 (strain CFT073 / ATCC 700928 / UPEC): queF, NADPH-dependent 7-cyano-7-deazaguanine reductase (Q8FEF7; by sequence model)
- Escherichia coli O6:K15:H31 (strain 536 / UPEC): queF, NADPH-dependent 7-cyano-7-deazaguanine reductase (Q0TE64; by sequence model)
- Escherichia coli O7:K1 (strain IAI39 / ExPEC): queF, NADPH-dependent 7-cyano-7-deazaguanine reductase (B7NVU2; by sequence model)
- Escherichia coli O8 (strain IAI1): queF, NADPH-dependent 7-cyano-7-deazaguanine reductase (B7LXL0; by sequence model)
- Escherichia coli O81 (strain ED1a): queF, NADPH-dependent 7-cyano-7-deazaguanine reductase (B7MZ90; by sequence model)
- Escherichia coli O9:H4 (strain HS): queF, NADPH-dependent 7-cyano-7-deazaguanine reductase (A8A3S9; by sequence model)
- Escherichia fergusonii (strain ATCC 35469 / DSM 13698 / CCUG 18766 / IAM 14443 / JCM 21226 / LMG 7866 / NBRC 102419 / NCTC 12128 / CDC 0568-73): queF, NADPH-dependent 7-cyano-7-deazaguanine reductase (B7LVW9; by sequence model)
- Exiguobacterium artemiae (strain DSM 17290 / CCUG 55495 / CIP 109462 / JCM 13490 / 255-15) (Exiguobacterium sibiricum): queF, NADPH-dependent 7-cyano-7-deazaguanine reductase (B1YFM9; by sequence model)
- Exiguobacterium sp. (strain ATCC BAA-1283 / AT1b): queF, NADPH-dependent 7-cyano-7-deazaguanine reductase (C4L0V1; by sequence model)
- Frankia casuarinae (strain DSM 45818 / CECT 9043 / HFP020203 / CcI3): queF, NADPH-dependent 7-cyano-7-deazaguanine reductase (Q2J7K4; by sequence model)
- Geobacillus thermodenitrificans (strain NG80-2): queF, NADPH-dependent 7-cyano-7-deazaguanine reductase (A4ILP0; by sequence model)
- Gillisella ampelina (strain ATCC BAA-846 / DSM 112012 / S4) (Agrobacterium vitis): queF, NADPH-dependent 7-cyano-7-deazaguanine reductase (B9JZM8; by sequence model)
- Glaesserella parasuis serovar 5 (strain SH0165) (Haemophilus parasuis): queF, NADPH-dependent 7-cyano-7-deazaguanine reductase (B8F3V1; by sequence model)
- Gloeobacter violaceus (strain ATCC 29082 / PCC 7421): queF, NADPH-dependent 7-cyano-7-deazaguanine reductase (Q7NFD3; by sequence model)
- Gloeothece citriformis (strain PCC 7424) (Cyanothece sp. (strain PCC 7424)): queF, NADPH-dependent 7-cyano-7-deazaguanine reductase (B7KBA7; by sequence model)
- Gluconobacter oxydans (strain 621H) (Gluconobacter suboxydans): queF, NADPH-dependent 7-cyano-7-deazaguanine reductase (Q5FT82; by sequence model)
- Granulibacter bethesdensis (strain ATCC BAA-1260 / CGDNIH1): queF, NADPH-dependent 7-cyano-7-deazaguanine reductase (Q0BVG3; by sequence model)
- Haemophilus ducreyi (strain 35000HP / ATCC 700724): queF, NADPH-dependent 7-cyano-7-deazaguanine reductase (Q7VL22; by sequence model)
- Haemophilus influenzae (strain 86-028NP): queF, NADPH-dependent 7-cyano-7-deazaguanine reductase (Q4QK45; by sequence model)
- Haemophilus influenzae (strain ATCC 51907 / DSM 11121 / KW20 / Rd): queF, NADPH-dependent 7-cyano-7-deazaguanine reductase (P44153; by sequence model)
- Haemophilus influenzae (strain PittEE): queF, NADPH-dependent 7-cyano-7-deazaguanine reductase (A5UBU4; by sequence model)
- Haemophilus influenzae (strain PittGG): queF, NADPH-dependent 7-cyano-7-deazaguanine reductase (A5UF26; by sequence model)
- Hahella chejuensis (strain KCTC 2396): queF, NADPH-dependent 7-cyano-7-deazaguanine reductase (Q2SDT2; by sequence model)
- Halalkalibacterium halodurans (strain ATCC BAA-125 / DSM 18197 / FERM 7344 / JCM 9153 / C-125) (Bacillus halodurans): queF, NADPH-dependent 7-cyano-7-deazaguanine reductase (Q9KAP6; by sequence model)
- Halorhodospira halophila (strain DSM 244 / SL1) (Ectothiorhodospira halophila (strain DSM 244 / SL1)): queF, NADPH-dependent 7-cyano-7-deazaguanine reductase (A1WY83; by sequence model)
- Helicobacter acinonychis (strain Sheeba): queF, NADPH-dependent 7-cyano-7-deazaguanine reductase (Q17ZN4; by sequence model)
- Helicobacter pylori (strain ATCC 700392 / 26695) (Campylobacter pylori): queF, NADPH-dependent 7-cyano-7-deazaguanine reductase (O25959; by sequence model)
- Helicobacter pylori (strain DSM 105292 / G27): queF, NADPH-dependent 7-cyano-7-deazaguanine reductase (B5Z935; by sequence model)
- Helicobacter pylori (strain HPAG1): queF, NADPH-dependent 7-cyano-7-deazaguanine reductase (Q1CRL6; by sequence model)
- Helicobacter pylori (strain J99 / ATCC 700824) (Campylobacter pylori J99): queF, NADPH-dependent 7-cyano-7-deazaguanine reductase (Q9ZJJ9; by sequence model)
- Helicobacter pylori (strain P12): queF, NADPH-dependent 7-cyano-7-deazaguanine reductase (B6JNQ5; by sequence model)
- Helicobacter pylori (strain Shi470): queF, NADPH-dependent 7-cyano-7-deazaguanine reductase (B2UVF4; by sequence model)
- Histophilus somni (strain 129Pt) (Haemophilus somnus): queF, NADPH-dependent 7-cyano-7-deazaguanine reductase (Q0I3L5; by sequence model)
- Histophilus somni (strain 2336) (Haemophilus somnus): queF, NADPH-dependent 7-cyano-7-deazaguanine reductase (B0UU49; by sequence model)
- Hydrogenovibrio crunogenus (strain DSM 25203 / XCL-2) (Thiomicrospira crunogena): queF, NADPH-dependent 7-cyano-7-deazaguanine reductase (Q31DJ4; by sequence model)
- Hyphomonas neptunium (strain ATCC 15444): queF, NADPH-dependent 7-cyano-7-deazaguanine reductase (Q0C137; by sequence model)
- Idiomarina loihiensis (strain ATCC BAA-735 / DSM 15497 / L2-TR): queF, NADPH-dependent 7-cyano-7-deazaguanine reductase (Q5QW08; by sequence model)
- Klebsiella pneumoniae subsp. pneumoniae (strain ATCC 700721 / MGH 78578): queF, NADPH-dependent 7-cyano-7-deazaguanine reductase (A6TD67; by sequence model)
- Klebsiella variicola (strain 342) (Klebsiella pneumoniae): queF, NADPH-dependent 7-cyano-7-deazaguanine reductase (B5XV05; by sequence model)
- Legionella pneumophila (strain Corby): queF, NADPH-dependent 7-cyano-7-deazaguanine reductase (A5IGU1; by sequence model)
- Legionella pneumophila (strain Lens): queF, NADPH-dependent 7-cyano-7-deazaguanine reductase (Q5WYT2; by sequence model)
- Legionella pneumophila (strain Paris): queF, NADPH-dependent 7-cyano-7-deazaguanine reductase (Q5X7D5; by sequence model)
- Leptospira borgpetersenii serovar Hardjo-bovis (strain JB197): queF, NADPH-dependent 7-cyano-7-deazaguanine reductase (Q04RM8; by sequence model)
- Leptospira borgpetersenii serovar Hardjo-bovis (strain L550): queF, NADPH-dependent 7-cyano-7-deazaguanine reductase (Q051Z3; by sequence model)
- Leptospira interrogans serogroup Icterohaemorrhagiae serovar Lai (strain 56601): queF, NADPH-dependent 7-cyano-7-deazaguanine reductase (Q8F4F6; by sequence model)
- Leptospira interrogans serogroup Icterohaemorrhagiae serovar copenhageni (strain Fiocruz L1-130): queF, NADPH-dependent 7-cyano-7-deazaguanine reductase (Q72RB6; by sequence model)
- Macrococcoides caseolyticum (strain JCSC5402) (Macrococcus caseolyticus): queF, NADPH-dependent 7-cyano-7-deazaguanine reductase (B9EAC6; by sequence model)
- Magnetococcus marinus (strain ATCC BAA-1437 / JCM 17883 / MC-1): queF, NADPH-dependent 7-cyano-7-deazaguanine reductase (A0LD64; by sequence model)
- Mannheimia succiniciproducens (strain KCTC 0769BP / MBEL55E): queF, NADPH-dependent 7-cyano-7-deazaguanine reductase (Q65TN4; by sequence model)
- Maricaulis maris (strain MCS10) (Caulobacter maris): queF, NADPH-dependent 7-cyano-7-deazaguanine reductase (Q0AQT4; by sequence model)
- Mesorhizobium japonicum (strain LMG 29417 / CECT 9101 / MAFF 303099) (Mesorhizobium loti (strain MAFF 303099)): queF, NADPH-dependent 7-cyano-7-deazaguanine reductase (Q983K4; by sequence model)
- Methylobacillus flagellatus (strain ATCC 51484 / DSM 6875 / VKM B-1610 / KT): queF, NADPH-dependent 7-cyano-7-deazaguanine reductase (Q1H1G9; by sequence model)
- Methylocella silvestris (strain DSM 15510 / CIP 108128 / LMG 27833 / NCIMB 13906 / BL2): queF, NADPH-dependent 7-cyano-7-deazaguanine reductase (B8EJT0; by sequence model)
- Methylococcus capsulatus (strain ATCC 33009 / NCIMB 11132 / Bath): queF, NADPH-dependent 7-cyano-7-deazaguanine reductase (Q604U5; by sequence model)
